# acetyl-CoA:5-hydroxypentanoate CoA-transferase
KEGG reaction R04057

## Equation
Acetyl-CoA + 5-Hydroxypentanoate <=> Acetate + 5-Hydroxypentanoyl-CoA

## Compounds
Acetyl-CoA (C00024, C23H38N7O17P3S)
Acetate (C00033, C2H4O2)
5-Hydroxypentanoate (C02804, C5H10O3)
5-Hydroxypentanoyl-CoA (C03237, C26H44N7O18P3S)

## Substrate-product pairs
Acetyl-CoA / Acetate (RC00012)
5-Hydroxypentanoate / 5-Hydroxypentanoyl-CoA (RC00014)

## Enzymes
5-hydroxypentanoate CoA-transferase (EC 2.8.3.14)

## Cross-references
RHEA: 23499
